EC 1.1.1.238: 12beta-hydroxysteroid dehydrogenase (BRENDA)
Reaction: 3alpha,7alpha,12beta-trihydroxy-5beta-cholan-24-oate + NADP+ = 3alpha,7alpha-dihydroxy-12-oxo-5beta-cholan-24-oate + NADPH + H+
Class: Oxidoreductases > Acting on the CH-OH group of donors > With NAD+ or NADP+ as acceptor
Synonyms: 12beta-hydroxy steroid (nicotinamide adenine dinucleotide phosphate) dehydrogenase
MetaCyc pathways: bile acids 12-O-epimerization

Edenharder, R.; Pfutzner, A. Characterization of NADP-dependent 12beta-hydroxysteroid dehydrogenase from Clostridium paraputrificum (1988), Biochim. Biophys. Acta, 962, 362-370.
Organisms: Clostridium paraputrificum
Substrates and products: 3,12-dioxo-5beta-cholanoate + NADPH -> 12beta-hydroxy-3-oxo-5beta-cholanoate + NADP+; 3,7,12-trioxo-5beta-cholanoate + NADPH -> 12beta-hydroxy-3,7-dioxo-5beta-cholanoate + NADP+; 3,7,12-trioxotaureate + NADPH -> 12beta-hydroxy-3,7-dioxotaureate + NADP+; 3alpha,7alpha-dihydroxy-12-oxo-5beta-cholanoate + NADPH -> 3alpha,7alpha,12beta-trihydroxy-5beta-cholanoate + NADP+; 3alpha-hydroxy-12-oxo-5beta-cholanoate + NADPH <=> 3alpha,12beta-dihydroxy-5beta-cholanoate + NADP+ (reverse reaction 10% the rate of forward reaction); 3alpha-hydroxy-7,12-dioxo-5beta-cholanoate + NADPH -> 3alpha,12beta-dihydroxy-7-oxo-5beta-cholanoate + NADP+; 7,12-dioxo-5beta-cholanoate + NADPH -> 12beta-hydroxy-7-oxo-5beta-cholanoate + NADP+; 7alpha-hydroxy-3,12-dioxo-5beta-cholanoate + NADPH -> 7alpha,12beta-dihydroxy-3-oxo-5beta-cholanoate + NADP+
Cofactors: NADP+; NADPH (specific for, no activity with NADH)
KM: 0.0837 mM for 7,12-Dioxo-5beta-cholanoate; 0.0854 mM for NADPH; 0.0895 mM for 3,12-Dioxo-5beta-cholanoate; 0.138 mM for 7alpha-Hydroxy-3,12-dioxo-5beta-cholanoate; 0.141 mM for 3alpha-Hydroxy-12-oxo-5beta-cholanoate; 0.142 mM for 3,7,12-trioxotaureate; 0.144 mM for 3alpha-Hydroxy-7,12-dioxo-5beta-cholanoate; 0.171 mM for 3,7,12-Trioxo-5beta-cholanoate; 0.274 mM for 3alpha,7alpha-dihydroxy-12-oxo-5beta-cholanoate
Specific activity: 2-4.4 µmol/min/mg (depending on substrate); 2.2-6.4 µmol/min/mg (depending on inducer)
Localisation: membrane
Molecular weight: 126000 Da (gel filtration)
pH optimum: 7.8 (oxidation of 12beta-hydroxy bile acids); 10 (reduction of 12-oxo bile acids)
pH range: 7-11 (about half maximum activity)
pH stability: 8.5 (most stable)
Thermal stability: 4 °C (at least 6 h); 37 °C (45 min, complete inactivation); 50 °C (10 min, 95% inactivation, 15 min complete inactivation)
Stability: most stable in presence of reducing agents e.g. dithiothreitol
Storage: -20°C, lyophilized powder, at least 4 weeks
Application: analysis (potential application in quantification of 12beta-hydroxyl groups in di- and trisubstituted bile acids)